Action of gut microbiomes and immune checkpoint inhibitors
Microbiome dysbiosis and immune checkpoint inhibitors: Dual targets in Hepatocellular carcinoma management. Kadek Mercu Narapati Pamungkas, et al. World J Hepatol. 2025 Jul 27;17(7). PMC12308605, F2

Mechanism of action of gut microbiomes and immune checkpoint inhibitors. Gut microbiomes will release metabolites, such as short-chain fatty acids (SCFA) and desamino tyrosine (DAT). SCFA works by entering T cells and inhibiting histone deacetylases (HDAC). Inhibition of HDAC can affect the mechanistic target of rapamycin-ribosomal S6 kinase pathway, which will express cytokines. It leads to the upregulation of programmed cell death 1 ligands and will enhance immunotherapy response. Furthermore, DAT expression may alter gut microbiome composition and balance dysbiosis. DAT also promotes type I interferon signaling, which will promote cytotoxic T-cell and cancer apoptosis, which eventually enhance immune checkpoint inhibitor effectiveness. SCFA: Short-chain fatty acids; DAT: Desamino tyrosine; PD-1: Programmed cell death 1; CTLA-4: Cytotoxic T-lymphocyte-associated protein 4
